Members of one enzyme class:

- Transferring alkyl or aryl groups, other than methyl groups

These make up enzyme class EC 2.5.-.-: Transferases > Transferring alkyl or aryl groups, other than methyl groups.
